Hgfac (MGI:MGI:1859281)
Organism: Mus musculus
Type: Gene Ontology causal activity model

Other statements:
- Hgfac (located in cytoplasm (part of hepatocyte)) [PMID 12923239]
- Hgfac (located in rough endoplasmic reticulum (part of hepatocyte)) [PMID 12923239]